MNXR100794: Iodide:hydrogen-peroxide oxidoreductase 4

Reaction: 2 H(+) (MNXM1) + 2 3,5-diiodo-L-tyrosine (MNXM730786) + H2O2 (MNXM732620) = L-thyroxine (MNXM726865) + 2-aminoprop-2-enoate (MNXM734499) + 2 H2O (WATER)
Mass and charge balanced.
Compounds:
- H(+) (MNXM1; mnx:PROTON), H, charge 1, SMILES [H+]
- 3,5-diiodo-L-tyrosine (MNXM730786; chebi:57506), C9H8I2NO3, charge -1, SMILES [NH3+][C@@H](CC1=CC(I)=C([O-])C(I)=C1)C(=O)[O-]
- H2O2 (MNXM732620; chebi:16240), H2O2, charge 0, SMILES [H]OO[H]
- L-thyroxine (MNXM726865; chebi:58448), C15H11I4NO4, charge 0, SMILES [NH3+][C@@H](CC1=CC(I)=C(OC2=CC(I)=C(O)C(I)=C2)C(I)=C1)C(=O)[O-]
- 2-aminoprop-2-enoate (MNXM734499; chebi:76565), C3H5NO2, charge 0, SMILES C=C([NH3+])C(=O)[O-]
- H2O (WATER; mnx:WATER), H2O, charge 0, SMILES [H]O[H]
EC numbers: 1.11.1.8 (iodide peroxidase)

The same reaction in each source database:
- BiGG IDHPOXOX4 (Iodide:hydrogen-peroxide oxidoreductase 4): 2 H2O H2O + 2-Aminoacrylate + L-Thyroxine = Hydrogen peroxide + 2 3,5-Diiodo-L-tyrosine
- KEGG R03208: 2 3,5-Diiodo-L-tyrosine + Hydrogen peroxide <=> Thyroxine + Dehydroalanine + 2 H2O
- ModelSEED rxn02295 (R03208; Iodide:hydrogen-peroxide oxidoreductase): H2O2 + 2 L-Diiodotyrosine = 2 H2O + T4 + Dehydroalanine
- VMH IDHPOXOX4: Hydrogen peroxide + 2 3,5-diiodo-L-tyrosine => 2 Water + 2-aminoacrylic acid + L-thyroxine
